Candidate Homo sapiens genes, from OCR of the figure and alias matching: MIR617, PROC, APC, SAA1, CUL1, SKP1, RHOH, ROCK2, CA1

Caption: Members of WNT signaling pathway predicted by MIRANDA algorithm to be targeted by miRNAs that are significantly differential expressed early in the NM-A-AC sequence (yellow) or that are significantly correlated with nuclear expression of β-catenin (orange).
Paper: Complex Patterns of Altered MicroRNA Expression during the Adenoma-Adenocarcinoma Sequence for Microsatellite-Stable Colorectal Cancer. Angela N. Bartley, et al. Clin Cancer Res. ;17(23):7283-7293. PMC3544185, F6
Pathway figure: Complex Patterns of Altered MicroRNA Expression during the Adenoma-Adenocarcinoma Sequence for Microsatellite-Stable Colorectal Cancer.
